One subsystem of Smallbone2013 - Yeast metabolic model with modular rate law (BioModels BIOMD0000000472), a genome-scale metabolic model of Saccharomyces cerevisiae S288C: 1 reaction.
The model assigns no subsystems; reactions are grouped by the KEGG pathway of their KEGG reaction, so a group may be only a fragment of its pathway.

1. tyrosine transaminase
   3-(4-hydroxyphenyl)pyruvate + L-glutamate ⇌ 2-oxoglutarate + L-tyrosine  (cell)

Subsystem: Novobiocin biosynthesis